Enzyme: RPS6KA1
Species: Gallus gallus
Database: iPTMnet
Note: the organism is that of the substrates

Substrates (phosphorylation sites) (1):
- CEBPB (CCAAT/enhancer binding protein beta): T220 (UniProt); PMID 18647749
